Reactions of EC class 3.5 outside named pathways (BKMS-react)

-  (EC 3.5): Fructoselysine 6-phosphate + H2O <=> L-Lysine + D-Glucose 6-phosphate
   note: natural substrates
   ids: KEGG R08125